Target: KPNA3
Organism: Homo sapiens
Identifier: O00505
Protein name: Importin subunit alpha-4

Regulation collected from pathway and interaction resources:
Binding partners, no direction known: CDKN1B [HPRD, SPIKE; PMID 15057270, 17145710]; COIL [HPRD, SPIKE; PMID 16713569]; DDX21 [HINT, IntAct; PMID 33961781, 35271311, 25416956]; ERCC3 [HuRI, IntAct; PMID 21988832, 32296183]; FAM50B [HPRD, SPIKE; PMID 16189514, 16713569]; FAM90A1 [HINT, HuRI, IntAct; PMID 35016035, 32296183]; HNRNPC [HINT, HPRD, IntAct, SPIKE; PMID 35271311, 16189514, 19447967, 25416956, 16713569]; KAT5 [HuRI, SPIKE; PMID 16713569]; KPNB1 [BioGRID, HINT, HPRD, IntAct, Lit-BM-17, SPIKE; PMID 9435235, 10523667, 26496610, 35271311, 16713569]; MAT2B [HuRI, IntAct; PMID 25416956, 32296183]; NFKB1 [CancerCellMap, HPRD, NetPath, SPIKE, Wang; PMID 14743216]; NUP50 [HINT, HuRI, IntAct; PMID 33961781, 25416956, 32296183]; POM121 [HINT, SPIKE; PMID 33961781, 35271311, 16713569]; RCC1 [BioGRID, HINT, HPRD, SPIKE; PMID 10744690, 33961781, 16713569]; TGM2 [HPRD, SPIKE; PMID 10100610, 16713569]

Intercellular roles and location: intracellular, transmembrane
NetPath pathways: Tumor necrosis factor (TNF) alpha